Curated chemical-gene interactions, Comparative Toxicogenomics Database
Organism: Hynobius leechii

The compound results in increased mutagenesis of gene:
- TP53 (PMID 19203779)

Compound: Arsenic (MeSH D001151)
